# amesergide
Type: synthetic organic

Targets:
1. 5-HT2A receptor [HTR2A] (antagonist; pKi 8.0; human; PMID 8114677)
2. 5-HT2A receptor [Htr2a] (antagonist; pKi 8.5; rat; PMID 8114677)
3. 5-HT2B receptor [Htr2b] (antagonist; pKi 8.0; rat; PMID 8450835)